IL37-SMAD3 transcriptional repressor complex
Organism: Homo sapiens
Complex Portal accession: CPX-10345
Also called: IL1RP1-MADH3 complex; IL1H4-MADH3 complex; IL1F7-MADH3 complex; FIL1Z-MADH3 complex
Assembly: Heterodimer

Functions to suppress the innate immune inflammatory response through an intracellular pathway. After stimulation by lipopolysaccharide (LPS), the carboxyl-domain of IL37-isoform B, IL37B (Q9NZH6-1) binds to SMAD3 and is transported to the nucleus where it suppresses activation of the gene expression of inflammatory cytokines. IL37D (Q9NZH6-4) also binds SMAD3 to drive the suppression LPS-induced pro-inflammatory cytokines expression. Expression of IL37 in macrophages and epithelial cell is correlated with the suppression of pro-inflammatory cytokines.

Properties: IL37 exists in five isoforms (a-e), of which the longest form IL37B is the best characterised.

Gene Ontology: cytoplasm (GO:0005737); nucleus (GO:0005634); negative regulation of lipopolysaccharide-mediated signaling pathway (GO:0031665); transcription repressor complex (GO:0017053); DNA-binding transcription repressor activity, RNA polymerase II-specific (GO:0001227); negative regulation of transforming growth factor beta production (GO:0071635); negative regulation of inflammatory response (GO:0050728)

Components:
1. SMAD3 (SMAD family member 3, UniProt P84022), 1 copy
2. IL37 (Interleukin-37, UniProt Q9NZH6), 1 copy

Reactome: R-HSA-9008698
Evidence: physical interaction evidence used in manual assertion (ECO:0000353); intact:EBI-3862144
References: PMID 20935647, PMID 27060871, PMID 29789615, PMID 28092676